RHEA:65744: alkyl sulfatase

Enzyme classification: EC 1.14.11.77, alkyl sulfatase
Equation: decyl sulfate + 2-oxoglutarate + O2 = decanal + sulfate + succinate + CO2 + H(+)
Participants:
- decyl sulfate: CHEBI:83020; formula C10H21O4S, charge -1; SMILES CCCCCCCCCCOS(=O)(=O)[O-]
- 2-oxoglutarate [2-oxoglutarate(2−)]: CHEBI:16810; formula C5H4O5, charge -2; SMILES O=C([O-])CCC(=O)C(=O)[O-]
- O2 [dioxygen]: CHEBI:15379; formula O2, charge 0; SMILES O=O
- decanal: CHEBI:31457; formula C10H20O, charge 0; SMILES CCCCCCCCCC=O
- sulfate: CHEBI:16189; formula O4S, charge -2; SMILES O=S(=O)([O-])[O-]
- succinate [succinate(2−)]: CHEBI:30031; formula C4H4O4, charge -2; SMILES O=C([O-])CCC(=O)[O-]
- CO2 [carbon dioxide]: CHEBI:16526; formula CO2, charge 0; SMILES O=C=O
- H(+) [hydron]: CHEBI:15378; formula H, charge 1; SMILES [H+]
Reaction SMILES (left to right): CCCCCCCCCCOS(=O)(=O)[O-].O=C([O-])CCC(=O)C(=O)[O-].O=O>>[H]C(=O)CCCCCCCCC.O=S(=O)([O-])[O-].O=C([O-])CCC(=O)[O-].O=C=O.[H+]
Status: approved, chemically balanced.
Cross-references: MetaCyc RXN-20187
Specific form of: a primary linear alkyl sulfate ester + 2-oxoglutarate + O2 = an aldehyde + sulfate + succinate + CO2 + H(+) (RHEA:65716)

Enzymes curated in Swiss-Prot (1 proteins, 1 organisms):
- Pseudomonas putida (Arthrobacter siderocapsulatus): atsK, Alpha-ketoglutarate-dependent sulfate ester dioxygenase (Q9WWU5; experimental; PMID:10913158)

Literature: PMID:10913158, PMID:23762287
